PDE6B
Organism: Homo sapiens
Identifier: P35913
Protein name: Rod cGMP-specific 3',5'-cyclic phosphodiesterase subunit beta

Regulation collected from pathway and interaction resources:
Signalling regulators without a cited paper, each activates PDE6B: GNAT1 [Wang]
Signalling regulators without a cited paper, each inhibits PDE6B: GNB5, RGS9, RGS9BP [Wang]
NRL (Neural retina-specific leucine zipper protein) induces transcription of PDE6B [ExTRI, TRRUST, DoRothEA confidence D; PMID 12566383, 17141759]
SP1 (Transcription factor Sp1) induces transcription of PDE6B [TRRUST, DoRothEA confidence D; PMID 11438531]
SP4 (Transcription factor Sp4) induces transcription of PDE6B [RegNetwork, TRED, TRRUST, DoRothEA confidence A; PMID 11438531]
Binding partners, no direction known: PDE6A [Cui2007, Wang]; PDE6G [Cui2007, Wang]

Intercellular roles and location: intracellular, receptor